Olfr543 (MGI:MGI:3030377)
GO-CAM causal activity model. Organism: Mus musculus.

Annotated activities:
- Or55b3 acts causally upstream of or within G protein-coupled receptor signaling pathway [PMID 14611657]
- Or55b3 acts causally upstream of or within sensory perception of smell [PMID 14611657]
- Or55b3 has olfactory receptor activity [PMID 14611657]
Other statements:
- Or55b3 (located in membrane) [PMID 14611657]